Blood-based biomarkers for diagnosis, prognosis, and severity prediction of COVID-19: Opportunities and challenges
Blood-based biomarkers for diagnosis, prognosis, and severity prediction of COVID-19: Opportunities and challenges. Rishabh Mittal, et al. J Family Med Prim Care. 2022 Aug;11(8):4330-4341. PMC9638655, F1

Highjacking the immune system and exaggerated inflammatory response by SARS-CoV-2 infection of alveolar epithelial cells. (a) The SCoV-2 infected cells inhibit the antiviral response through TLR3/7 pathway. (b) The infected cell inhibits viral clearance by immune cells. (c) Excessive upregulation of cytokines causing cytokine storm and cell adhesion molecules. “This figure was prepared using Motifolio software for PowerPoint”

Possible Homo sapiens genes, matched automatically to the figure's text: TLR3, TNF, ACE2, CD4, CDH1, ICAM1, VCAM1, MADCAM1
